Ankrah2021 - Genome scale metabolic model of Drosophila gut microbe Acetobacter pomorum (BioModels MODEL2002040003): Pyruvate Metabolism
Organism: Acetobacter pomorum
2 reactions and 3 genes.

1. L-LACD3, EC 1.1.2.3
   L-Lactate + Menaquinone 8 => Menaquinol 8 + Pyruvate  (cytoplasm)
   Genes: ApDm4_1570 and ApDm4_1571 and ApDm4_1572

2. L-LACD2, EC 1.1.2.3
   L-Lactate + Ubiquinone-8 => Pyruvate + Ubiquinol-8  (cytoplasm)
   Genes: ApDm4_1570 and ApDm4_1571 and ApDm4_1572

Genes: ApDm4_1570, ApDm4_1571, ApDm4_1572